Merger of the interaction maps for the three human proteins ING1, MEKK, and p38a (p38MAPK) based on empirical data retrieved from the STRING database
Interspecies data mining to predict novel ING-protein interactions in human. Paul MK Gordon, et al. BMC Genomics. 2008;9:426-426. PMC2565686, F6

Merger of the interaction maps for the three human proteins ING1, MEKK, and p38a (p38MAPK) based on empirical data retrieved from the STRING database. Lines connecting p38a and its interactors have been excluded for clarity, except where the interactor is directly shared with MEKK4 as part of a well-defined stress response pathway. MEKK4 and ING1 have relative few confirmed interactions, but the interactions predicted and confirmed in our study (shown as thick lines) are the first to directly tie ING1 to multiple key proteins in this stress response. Examining such interaction overlap graphs can help, in deciding which interaction predictions to validate biochemically, based on biological tenability and salience.

Possible Homo sapiens genes, matched automatically to the figure's text: ING1, RBBP4, RBBP7, HDAC2, GADD45B, GADD45G, GADD45A, SAP30, BRMS1, HDAC1, SIN3A, RACGAP1, DMAP1, PCNA, RAC1, RAC2, CDC42, BUB1B, MRGBP, TRAF1, EP300, ANXA2, RUNX2, TP53, AXIN1, DIXDC1, PTPN11, YWHAB, PTPN6, YWHAZ, YWHAH, YWHAQ, YWHAG, YWHAE, PTK2B, MAP2K3, MAPK13, MAP2K6, DUSP2, MAP2K4, DUSP4, ELK1, ELK4, RPS6KA4, CDC25B, STAT1, ATF1, CDC25C, SPAG9, CSNK2B, MAX, DUSP7, IL1B, DUSP1, RELA, MAPK11, SP1, DYRK1B, CSNK2A2, GATA3, MAPKAPK2, DUSP10, MYC, PML, GMFB, CASP3, KRT18, MX1, MYOD1, FYN, GZMA, CD36, CD40, TNF, ATF2, MEF2A, PLA2G1B, PTPN7, RB1, GRB2, JUN, FOS, CREBBP, MEF2C, DUSP16, MKNK1, MAPKAPK5, MKNK2, CREB1, NCOR2, DDIT3, ZAP70
